Organism: Bacillus cereus (strain ATCC 14579 / DSM 31 / CCUG 7414 / JCM 2152 / NBRC 15305 / NCIMB 9373 / NCTC 2599 / NRRL B-3711)

Sub-pathway: N-formimidoyl-L-glutamate from L-histidine
Step 1 of 3: Histidine ammonia-lyase, gene hutH (BC_3652), UniProt Q81AC6, EC 4.3.1.3
  L-histidine = trans-urocanate + NH4(+) [RHEA:21232]
  Location: Cytoplasm
  Evidence for the pathway: by sequence model
Step 2 of 3: Urocanate hydratase, gene hutU (BC_3651), UniProt Q81AC7, EC 4.2.1.49
  4-imidazolone-5-propanoate = trans-urocanate + H2O [RHEA:13101]
  Cofactors: NAD(+)
  Location: Cytoplasm
  Function: Catalyzes the conversion of urocanate to 4-imidazolone-5-propionate.
  Evidence for the pathway: by sequence model
Step 3 of 3: Imidazolonepropionase, gene hutI (BC_3650), UniProt Q81AC8, EC 3.5.2.7
  4-imidazolone-5-propanoate + H2O = N-formimidoyl-L-glutamate [RHEA:23660]
  Cofactors: Zn(2+), Fe(3+)
  Location: Cytoplasm
  Evidence for the pathway: by sequence model

Pathway: L-histidine degradation into L-glutamate (amino-acid degradation) in Bacillus cereus (strain ATCC 14579 / DSM 31 / CCUG 7414 / JCM 2152 / NBRC 15305 / NCIMB 9373 / NCTC 2599 / NRRL B-3711).
